# TREX-2 transcription-export complex
Organism: Drosophila melanogaster
Complex Portal accession: CPX-2263
Also called: Anchoring and mRNA export complex

Couples SAGA (CPX-2644)-dependent gene expression and transcription elongation to mRNA export at the inner side of the nuclear pore complex (NPC). The TREX-2 complex is tethered to the inner side of the NPC and facilitates the repositioning and association of actively transcribing genes with nuclear pores (gene gating). Provides a feedback mechanism for the control of transcription and the preservation of genetic integrity of transcribed DNA regions.

Gene Ontology: positive regulation of transcription by RNA polymerase II (GO:0045944); mRNA export from nucleus (GO:0006406); transcription export complex 2 (GO:0070390)

Components:
1. xmas (Protein xmas, UniProt Q9U3V9)
2. Sem1 (Probable 26S proteasome complex subunit sem1, UniProt Q9VM46)
3. PCID2 (PCI domain-containing protein 2 homolog, UniProt Q9VTL1)
4. e(y)2 (Enhancer of yellow 2 transcription factor, UniProt Q9VYX1)

Evidence: biological system reconstruction evidence based on inference from background scientific knowledge used in manual assertion (ECO:0005547)
References: PMID 33689068, PMID 27016737, PMID 33602059